# PIK3CG-PIK3R5 complex

Organism: Homo sapiens
Source: CORUM
Cell line: HEK293 cells
Purification: fluorescent resonance energy transfer
Reference: PMID 12507995

Receptor-regulated class I phosphoinositide 3-kinases (PI3K) phosphorylate the membrane lipid phosphatidylinositol (PtdIns)-4,5-P2 to PtdIns-3,4,5-P3. This, in turn, recruits and activates cytosolic effectors with PtdIns-3,4,5-P3–binding pleckstrin homology (PH) domains, thereby controlling important cellular functions such as proliferation, survival, or chemotaxis. p110/p101 PI3K is activated by G on stimulation of G protein-coupled receptors (PMID: 12507995).

Subunits (2):
- PIK3CG (phosphatidylinositol-4,5-bisphosphate 3-kinase catalytic subunit gamma): Phosphatidylinositol 4,5-bisphosphate 3-kinase catalytic subunit gamma isoform
- PIK3R5 (phosphoinositide-3-kinase regulatory subunit 5): Phosphoinositide 3-kinase regulatory subunit 5

Synonyms: p101-p110gamma complex
Functions: phosphatidylinositol 3-kinase regulator activity; phosphatidylinositol 3-kinase regulatory subunit binding; phosphatidylinositol 3-kinase catalytic subunit binding
Drugs: Duvelisib inhibits the isoform delta of PI3K which is necessary for cell proliferation and survival and the isoform gamma which is critical for cytokine signaling and the pro-inflammatory response. Owing to its anti-inflammatory responses, duvelisib has promise for inflammatory diseases such as asthma, rheumatoid arthritis, and lupus nephritis (PMID: 28388280).
